7,8-dihydroneopterin triphosphate biosynthesis in Hahella chejuensis (strain KCTC 2396)

Class: Cofactor biosynthesis

Sub-pathway: 7,8-dihydroneopterin triphosphate from GTP
Step 1 of 1: GTP cyclohydrolase 1, gene folE (HCH_00527), UniProt Q2SPJ2, EC 3.5.4.16
  GTP + H2O = 7,8-dihydroneopterin 3'-triphosphate + formate + H(+) [RHEA:17473]
  Evidence for the pathway: by sequence model
Step 1 of 1: GTP cyclohydrolase FolE2, gene folE2 (HCH_01706), UniProt Q2SLC0, EC 3.5.4.16
  GTP + H2O = 7,8-dihydroneopterin 3'-triphosphate + formate + H(+) [RHEA:17473]
  Function: Converts GTP to 7,8-dihydroneopterin triphosphate.
  Evidence for the pathway: by sequence model
